Il34
Organism: Mus musculus
Protein name: Interleukin-34

Receptors in cell-cell communication lists:
Csf1r (Macrophage colony-stimulating factor 1 receptor): listed by Baccin 2020, Cain 2020, CellChatDB v2, CellTalkDB, ConnectomeDB2025, NicheNet v1, OmniPath ligrecextra, Skelly 2018; CSF signalling; secreted signaling; KEGG: mmu04060; inferred from the human pair; predicted; stimulation; Interleukin; secreted ligand; curators' verdict: correct; PMID 31173370, 18467591, 22729249, 26095744, 22483114, 23478061, 29796177, 31616414, 39416792, 30205037, 24890514
Ptprz1 (Receptor-type tyrosine-protein phosphatase zeta): listed by ConnectomeDB2025, LIANA mouse consensus; inferred from the human pair; PMID 23744080